# AT1G26200, TRAM, LAG1 and CLN8 (TLC) lipid-sensing domain containing protein (Arabidopsis thaliana)

Lipid-related gene in the LIPID MAPS Proteome Database (LMP011359). Gene ID 3766796. UniProt F4IE43.

Synonyms: F28B23.26
Similarity: Contains TLC (TRAM/LAG1/CLN8) domain.
GO component: integral component of membrane (IEA)
Domains: Longevity assurance, LAG1/LAC1; TRAM/LAG1/CLN8 homology domain